alliin lyase
Rhea reaction RHEA:54688

Enzyme classification: EC 4.4.1.4, alliin lyase
Equation: alliin = allylsulfenate + 2-aminoprop-2-enoate
Participants:
- alliin [alliin zwitterion]: CHEBI:132987; formula C6H11NO3S, charge 0; SMILES C=CC[S@](=O)C[C@H]([NH3+])C(=O)[O-]
- allylsulfenate [S-allylsulfenic acid]: CHEBI:138314; formula C3H6OS, charge 0; SMILES C=CCSO
- 2-aminoprop-2-enoate [2-ammonioprop-2-enoate]: CHEBI:76565; formula C3H5NO2, charge 0; SMILES C=C([NH3+])C(=O)[O-]
Reaction SMILES (left to right): C=CC[S@](=O)C[C@H]([NH3+])C(=O)[O-]>>C=CCSO.C=C([NH3+])C(=O)[O-]
Status: approved, chemically balanced.
Gene Ontology function: GO:0047654 alliin lyase activity
Cross-references: MetaCyc RXN-8898
Specific form of: an S-alkyl-L-cysteine S-oxide = an S-alkyl sulfenate + 2-aminoprop-2-enoate (RHEA:20141)

Enzymes curated in Swiss-Prot (1 proteins, 1 organisms):
- Allium sativum (Garlic): Alliin lyase 2 (Q41233; experimental; PMID:7979352)

Literature: PMID:17174334, PMID:12051663
